Kndc1: innate immunity interactions
Curated in InnateDB. Organism: Mus musculus.

- Complex of 291 interactors (physical association; G3bp1 rna, Mug1 rna, Sepsecs rna, Kif24 rna, Rtn3 rna, Tmem210 rna, Bpifb5 rna, Bcas1 rna, Mamld1 rna, 4933411K16Rik rna, Mfge8 rna, Tead3 rna, Cope rna, P4htm rna, Dnttip1 rna, Rab11fip2 rna, Dnajc10 rna, Src rna, Fbxo28 rna, Fstl4 rna, Mrpl15 rna, Zc3h10 rna, Mob3b rna, Mt4 rna, Bdkrb1 rna, Hmox1 rna, 6030452D12Rik rna, Ubr3 rna, Ikbke rna, Ctnna1 rna, Dcaf7 rna, Kndc1 rna, Camk1g rna, Dcaf5 rna, Hira rna, Ranbp2 rna, Kpnb1 rna, Mink1 rna, BC025446 rna, 1700019G17Rik rna, Ddx17 rna, Taar9 rna, Pgf rna, Mapk8ip2 rna, Rps2 rna, Slc25a4 rna, Chid1 rna, Slc25a1 rna, Pycrl rna, Tmprss3 rna, Gm6460 rna, Draxin rna, Tnxb rna, Fus rna, Rangap1 rna, Stk17b rna, Gtpbp6 rna, Fgfr4 rna, Miox rna, 2310061C15Rik rna, Tnrc6c rna, Nlrc5 rna, Epn1 rna, Dlst rna, Neu1 rna, Asb13 rna, Rere rna, Luc7l2 rna, Srsf1 rna, Ccnc rna, Ebf4 rna, Chd4 rna, Mknk2 rna, Hadh rna, Scarf2 rna, 2310036O22Rik rna, Acsf2 rna, Cxcr4 rna, Ddi2 rna, Mtch2 rna, Zfp692 rna, Ifngr2 rna, March6 rna, Rundc3a rna, Snhg3 rna, Kpna2 rna, Sox15 rna, BC005537 rna, Hdac10 rna, Pcsk7 rna, Npm3 rna, Pfkl rna, Gabarap rna, Serpina10 rna, Ddx51 rna, Sdk2 rna, Csnk1g2 rna, Pi4ka rna, Rnf115 rna, Sumo3 rna, Gnpat rna, Masp2 rna, Tbrg4 rna, Vamp2 rna, Sdf2l1 rna, Alg9 rna, Cth rna, Parvg rna, Tssk5 rna, Sh3rf1 rna, Zranb2 rna, Sec24c rna, Recql5 rna, Psmd6 rna, Parl rna, Rsl24d1 rna, Rnf5 rna, Mdn1 rna, Rab4b rna, Rexo1 rna, Thumpd3 rna, Atp13a2 rna, Pou2af1 rna, Timm23 rna, Chd3 rna, Tmbim6 rna, Ifrd2 rna, Srsf5 rna, Gnas rna, Smg5 rna, Hnrnpab rna, Mal rna, Pex19 rna, Srpr rna, Rnf4 rna, Olfr1163 rna, Traf2 rna, Bap1 rna, Aspa rna, Shisa5 rna, Acaca rna, Ddx50 rna, Olfr684 rna, Rbx1 rna, Coq6 rna, Dtnb rna, Eif4g1 rna, Morc2a rna, Opn5 rna, Anapc2 rna, Lrrc33 rna, Rabggtb rna, Pdia6 rna, Tcf3 rna, Glt8d1 rna, Wdr61 rna, Inhbb rna, Adnp2 rna, Ilf3 rna, Ubp1 rna, Ranbp3 rna, R3hdm1 rna, Mcm7 rna, Xrn2 rna, Hiat1 rna, Mcm4 rna, Pa2g4 rna, P2rx4 rna, Dand5 rna, Slc29a1 rna, Elovl1 rna, Ccna2 rna, Rbm38 rna, Dtymk rna, Appbp2 rna, ORF61 rna, Mef2d rna, Mkrn1 rna, Tkt rna, Ddx49 rna, Dgkz rna, Amy1 rna, Nat10 rna, Ankzf1 rna, Cabin1 rna, Ptp4a2 rna, Lactb2 rna, Pml rna, Imp3 rna, Polr2d rna, Bst2 rna, Emd rna, 2010204K13Rik rna, D4Wsu53e rna, Lrrc71 rna, Rcl1 rna, Arhgap23 rna, Ahcy rna, Bhlhe40 rna, Cyb5r1 rna, Bag3 rna, Ivns1abp rna, Lphn1 rna, Ak2 rna, Spcs3 rna, Tug1 rna, Nedd8 rna, B4galt1 rna, Pitpnm2 rna, 2410001C21Rik rna, Actc1 rna, Rasal1 rna, Rnf123 rna, TDPOZ1 rna, 1300001I01Rik rna, Xrcc6bp1 rna, Rer1 rna, Cyb5b rna, Pcnp rna, Stmn1 rna, Nup62 rna, Gna11 rna, Ncapd2 rna, Dpp7 rna, Vipas39 rna, Arfgap1 rna, Cd72 rna, Mll2 rna, Klhdc2 rna, Mll3 rna, Rmnd1 rna, 2810008D09Rik rna, Wdr77 rna, Slc35c2 rna, Tlk2 rna, Pdcd6 rna, Irf3 rna, Rgl2 rna, Rrnad1 rna, Clk1 rna, BC005624 rna, Zcchc17 rna, Fermt3 rna, Dync1li1 rna, Ing4 rna, Ace rna, Mettl22 rna, Tef rna, Dnaja3 rna, Pafah1b3 rna, Pdcd11 rna, Atp2a1 rna, Sall1 rna, Ctsa rna, Atg4d rna, Rbm6 rna, Slc25a12 rna, Psmb7 rna, Dctn2 rna, Ino80 rna, Chtop rna, Fbxl3 rna, Bmi1 rna, Csnk1d rna, Arl1 rna, Clcn4-2 rna, Tuba3a rna, Oxct1 rna, Trim25 rna, Tbc1d23 rna, Pnp rna, Mbtd1 rna, Trim11 rna, Akt3 rna, Kif1c rna, Prpsap1 rna, Smap2 rna, Larp1 rna, Olfr456 rna, Supt4h1 rna, Spata2 rna, Uhrf1bp1l rna, Sae1 rna). rna immunoprecipitation, B cell, spleen, PMID 23553835